Organism: Mus musculus

Ligands in cell-cell communication lists:
- [this receptor] (SLAM family member 6): listed by ConnectomeDB2025; inferred from the human pair; PMID 15153464

Receptor: Slamf6
Protein name: SLAM family member 6